Pam(3)CSK(4) peptide
Gallus gallus, Comparative Toxicogenomics Database, MeSH C508075

Pam(3)CSK(4) peptide results in decreased expression of mRNA:
- TLR1, TLR2, TLR21, TLR2A, TLR3, TLR4, TLR5, TLR6, TLR7 (PMID 23405061)

Pam(3)CSK(4) peptide results in increased expression of mRNA:
- IL1B, IL6, NOS2, TLR1, TLR15, TLR2, TLR2A, TLR5 (PMID 23405061)

Interactions in context:
- [2-(2-amino-3-methoxyphenyl)-4H-1-benzopyran-4-one co-treated with Pam(3)CSK(4) peptide] results in increased expression of TLR1 mRNA (PMID 23405061)
- 2-(4-morpholinyl)-8-phenyl-4H-1-benzopyran-4-one inhibits the reaction [Pam(3)CSK(4) peptide results in increased expression of TLR1 mRNA] (PMID 23405061)
- 2-Aminopurine inhibits the reaction [Pam(3)CSK(4) peptide results in increased expression of TLR1 mRNA] (PMID 23405061)
- alpha-cyano-(3,4-dihydroxy)-N-benzylcinnamide inhibits the reaction [Pam(3)CSK(4) peptide results in increased expression of TLR1 mRNA] (PMID 23405061)
- [Chloroquine co-treated with Pam(3)CSK(4) peptide] results in increased expression of TLR1 mRNA (PMID 23405061)
- [U 0126 co-treated with Pam(3)CSK(4) peptide] results in increased expression of TLR1 mRNA (PMID 23405061)
- [Wortmannin co-treated with Pam(3)CSK(4) peptide] results in increased expression of TLR1 mRNA (PMID 23405061)
- 2-(2-amino-3-methoxyphenyl)-4H-1-benzopyran-4-one inhibits the reaction [Pam(3)CSK(4) peptide results in increased expression of TLR2 mRNA] (PMID 23405061)
- 2-(4-morpholinyl)-8-phenyl-4H-1-benzopyran-4-one inhibits the reaction [Pam(3)CSK(4) peptide results in increased expression of TLR2 mRNA] (PMID 23405061)
- 2-Aminopurine inhibits the reaction [Pam(3)CSK(4) peptide results in increased expression of TLR2 mRNA] (PMID 23405061)
- [Pam(3)CSK(4) peptide co-treated with SB 203580] results in increased expression of TLR2 mRNA (PMID 23405061)
- 2-(4-morpholinyl)-8-phenyl-4H-1-benzopyran-4-one inhibits the reaction [Pam(3)CSK(4) peptide results in increased expression of TLR2A mRNA] (PMID 23405061)
- [Pam(3)CSK(4) peptide co-treated with SB 203580] results in increased expression of TLR2A mRNA (PMID 23405061)
- [2-(4-morpholinyl)-8-phenyl-4H-1-benzopyran-4-one co-treated with Pam(3)CSK(4) peptide] results in decreased expression of TLR6 mRNA (PMID 23405061)
- [alpha-cyano-(3,4-dihydroxy)-N-benzylcinnamide co-treated with Pam(3)CSK(4) peptide] results in increased expression of TLR6 mRNA (PMID 23405061)
- [celastrol co-treated with Pam(3)CSK(4) peptide] results in increased expression of TLR6 mRNA (PMID 23405061)
- [Chloroquine co-treated with Pam(3)CSK(4) peptide] results in increased expression of TLR6 mRNA (PMID 23405061)
- [N-(2-(4-bromocinnamylamino)ethyl)-5-isoquinolinesulfonamide co-treated with Pam(3)CSK(4) peptide] results in increased expression of TLR6 mRNA (PMID 23405061)
- [pyrazolanthrone co-treated with Pam(3)CSK(4) peptide] results in increased expression of TLR6 mRNA (PMID 23405061)
- [Wortmannin co-treated with Pam(3)CSK(4) peptide] results in increased expression of TLR6 mRNA (PMID 23405061)
